# fatty-acyl-CoA:mucus-glycoprotein fatty-acyltransferase
KEGG reaction R04021

## Equation
Palmitoyl-CoA + Mucus glycoprotein <=> CoA + O-Palmitoylglycoprotein

## Compounds
- CoA (C00010, C21H36N7O16P3S)
- Palmitoyl-CoA (C00154, C37H66N7O17P3S)
- Mucus glycoprotein (C02705, C4H6N2O3R2)
- O-Palmitoylglycoprotein (C03422, C20H36N2O4R2)

## Substrate-product pairs
- CoA / Palmitoyl-CoA (RC00004)
- Mucus glycoprotein / O-Palmitoylglycoprotein (RC00041)

## Enzymes
- glycoprotein O-fatty-acyltransferase (EC 2.3.1.142)
